EC 5.4.2.5: phosphoglucomutase (glucose-cofactor) (BRENDA)
Reaction: alpha-D-glucose 1-phosphate = D-glucose 6-phosphate
Class: Isomerases > Intramolecular transferases > Phosphotransferases (phosphomutases)
Synonyms: D-Glucose-1-phosphate:D-glucose-6-phosphotransferase, EC 2.7.5.5, Glucose phosphomutase, Glucose-1-phosphate phosphotransferase, Phosphomutase, glucose (glucose-cofactor)
BRENDA pathways: degradation of hexoses; glycogen biosynthesis; glycogen metabolism
KEGG pathways: Amino sugar and nucleotide sugar metabolism; Biosynthesis of secondary metabolites; Galactose metabolism; Glycolysis / Gluconeogenesis; Microbial metabolism in diverse environments; Starch and sucrose metabolism; Streptomycin biosynthesis
MetaCyc pathways: CDP-6-deoxy-D-gulose biosynthesis; D-galactose degradation I (Leloir pathway); GDP-alpha-D-glucose biosynthesis; UDP-alpha-D-glucose biosynthesis; chitin biosynthesis; dTDP-beta-L-rhamnose biosynthesis; glucose and glucose-1-phosphate degradation; glucosylglycerol biosynthesis; glycogen biosynthesis I (from ADP-D-Glucose); glycogen biosynthesis III (from alpha-maltose 1-phosphate); glycogen degradation I; glycogen degradation II; starch biosynthesis; starch degradation III; starch degradation V; streptomycin biosynthesis; sucrose biosynthesis II; sucrose degradation II (sucrose synthase); sucrose degradation IV (sucrose phosphorylase); trehalose degradation V

Fujimoto, A.; Ingram, P.; Smith, R.A. D-Glucose-1-phosphate:D-glucose-6-phosphotransferase (1965), Biochim. Biophys. Acta, 96, 91-101.
Organisms: Escherichia coli, Klebsiella aerogenes, Mycolicibacterium smegmatis
Natural substrates and products: alpha-D-Glucose 1-phosphate + D-glucose -> ? [Escherichia coli, Mycolicibacterium smegmatis, Klebsiella aerogenes]
Substrates and products: 2-Deoxy-D-glucose + alpha-D-glucose 1-phosphate -> D-Glucose + 2-deoxy-D-glucose 6-phosphate [Escherichia coli]; 3-O-Methyl-D-glucose + alpha-D-glucose 1-phosphate -> 3-O-Methyl-D-glucose 6-phosphate + D-glucose [Escherichia coli]; alpha-D-glucose 1-phosphate + alpha-D-glucose -> ? [Escherichia coli]; alpha-D-Glucose 1-phosphate + D-glucose -> D-Glucose + alpha-D-glucose 6-phosphate [Escherichia coli, Mycolicibacterium smegmatis, Klebsiella aerogenes]; alpha-Methyl-D-glucoside + alpha-D-glucose 1-phosphate -> alpha-Methyl-D-glucoside 6-phosphate + D-glucose [Escherichia coli]; beta-Methyl-D-glucoside + alpha-D-glucose 1-phosphate -> beta-Methyl-D-glucoside 6-phosphate + D-glucose [Escherichia coli]; D-Fructose + alpha-D-glucose 1-phosphate -> D-Fructose 6-phosphate + D-glucose [Escherichia coli]; D-Galactose + alpha-D-glucose 1-phosphate -> D-Galactose 6-phosphate + D-glucose [Escherichia coli]; D-Mannose + alpha-D-glucose 1-phosphate -> D-Mannose 6-phosphate + D-glucose [Escherichia coli]; Fructose 1-phosphate + D-glucose -> D-glucose 6-phosphate + fructose [Escherichia coli]; L-Sorbose + alpha-D-glucose 1-phosphate -> L-Sorbose 6-phosphate + D-glucose [Escherichia coli]; no substrates are 6-deoxy-D-glucose, D-ribose, D-xylose, DL-serine, cytidine, adenosine, uridine, guanosine [Escherichia coli]
Metals and ions: no requirement for Mg2+, Mn2+, Fe2+ [Mycolicibacterium smegmatis]
Activators (+): no effect on the rate of reaction found for cysteine, glutathione, 2-mercaptoethanol, glucose 1,6-diphosphate, ribose 1,5-diphosphate [Mycolicibacterium smegmatis]
Inhibitors (-): F- (strong inhibitor) [Mycolicibacterium smegmatis]; iodoacetate [Mycolicibacterium smegmatis]; no inhibition by NaN3 [Mycolicibacterium smegmatis]
KM: 0.9 mM for alpha-D-glucose 1-phosphate (direct assay with unreacted glucose 1-phosphate) [Escherichia coli]; 1.1 mM for alpha-D-glucose 1-phosphate (assay coupled with glucose-6-phosphate dehydrogenase, following NADPH formation) [Escherichia coli]; 8.5 mM for alpha-D-glucose (assay coupled with glucose-6-phosphate dehydrogenase, following NADPH formation) [Escherichia coli]; 17 mM for alpha-D-glucose (direct assay with unreacted glucose 1-phosphate) [Escherichia coli]
Specific activity: 114 µmol/min/mg [Mycolicibacterium smegmatis]
pH optimum: 5 (direct assay with unreacted glucose 1-phosphate) [Mycolicibacterium smegmatis]; 6.5 (assay coupled with glucose-6-phosphate dehydrogenase, following NADPH formation) [Mycolicibacterium smegmatis]
Storage: -15°C, 3 years stable [Mycolicibacterium smegmatis]; 0°C, 3 months stable [Mycolicibacterium smegmatis]